Ligand: GNRH1
Organism: Homo sapiens
Protein name: Progonadoliberin-1

Receptors in cell-cell communication lists:
GNRHR (Gonadotropin-releasing hormone receptor): listed by Baccin 2019 (via LIANA), CellCall (via LIANA), CellChatDB (via LIANA), CellChatDB v2, CellPhoneDB (via LIANA), CellPhoneDB v5, CellTalkDB, Cellinker (via LIANA), ConnectomeDB2025, Guide to Pharmacology (via LIANA), LIANA consensus, LRdb, NicheNet v1, NicheNet v2, OmniPath ligrecextra, Pavlicev 2017, Qiao 2014, Ramilowski 2015, connectomeDB2020, iTALK; GNRH signalling; secreted signaling; Signaling by Progonadoliberin; ligand-receptor; secreted ligand; literature supported; stimulation; PMID 19640273, 17452338, 414473, 11726197, 17095587, 9414473, 26398856, 26774084, 4930860
GNRHR2 (Putative gonadotropin-releasing hormone II receptor): listed by CellPhoneDB v5, HPMR (via LIANA), OmniPath ligrecextra, Pavlicev 2017; Signaling by Progonadoliberin; ligand-receptor
ADRA1A (Alpha-1A adrenergic receptor): listed by NicheNet v1; predicted
ADRA1B (Alpha-1B adrenergic receptor): listed by NicheNet v1; predicted
ADRA1D (Alpha-1D adrenergic receptor): listed by NicheNet v1; predicted
AGTR1 (Type-1 angiotensin II receptor): listed by NicheNet v1; predicted
AVPR1A (Vasopressin V1a receptor): listed by NicheNet v1; predicted
AVPR1B (Vasopressin V1b receptor): listed by NicheNet v1; predicted
BDKRB1 (B1 bradykinin receptor): listed by NicheNet v1; predicted
BDKRB2 (B2 bradykinin receptor): listed by NicheNet v1; predicted
CAMK2A (Calcium/calmodulin-dependent protein kinase type II subunit alpha): listed by NicheNet v2
CASR (Extracellular calcium-sensing receptor): listed by NicheNet v1; predicted
CCKAR (Cholecystokinin receptor type A): listed by NicheNet v1; predicted
CCKBR (Gastrin/cholecystokinin type B receptor): listed by NicheNet v1; predicted
CHRM1 (Muscarinic acetylcholine receptor M1): listed by NicheNet v1; predicted
CHRM3 (Muscarinic acetylcholine receptor M3): listed by NicheNet v1; predicted
CHRM5 (Muscarinic acetylcholine receptor M5): listed by NicheNet v1; predicted
CYSLTR1 (Cysteinyl leukotriene receptor 1): listed by NicheNet v1; predicted
CYSLTR2 (Cysteinyl leukotriene receptor 2): listed by NicheNet v1; predicted
EDNRA (Endothelin-1 receptor): listed by NicheNet v1; predicted
EDNRB (Endothelin receptor type B): listed by NicheNet v1; predicted
F2R (Proteinase-activated receptor 1): listed by NicheNet v1; predicted
F2RL1 (Proteinase-activated receptor 2): listed by NicheNet v1; predicted
F2RL2 (Proteinase-activated receptor 3): listed by NicheNet v1; predicted
F2RL3 (Proteinase-activated receptor 4): listed by NicheNet v1; predicted
FFAR1 (Free fatty acid receptor 1): listed by NicheNet v1; predicted
FFAR2 (Free fatty acid receptor 2): listed by NicheNet v1; predicted
FFAR3 (Free fatty acid receptor 3): listed by NicheNet v1; predicted
FPR2 (N-formyl peptide receptor 2): listed by NicheNet v1; predicted
GCGR (Glucagon receptor): listed by NicheNet v1; predicted
GHSR (Growth hormone secretagogue receptor type 1): listed by NicheNet v1; predicted
GPR132 (Probable G protein-coupled receptor 132): listed by NicheNet v1; predicted
GPR17 (Uracil nucleotide/cysteinyl leukotriene receptor): listed by NicheNet v1; predicted
GPR4 (G protein-coupled receptor 4): listed by NicheNet v1; predicted
GPR65 (G protein-coupled receptor 65): listed by NicheNet v1; predicted
GPR68 (G protein-coupled receptor 68): listed by NicheNet v1; predicted
GPRC6A (G protein-coupled receptor family C group 6 member A): listed by NicheNet v1; predicted
GRM1 (Metabotropic glutamate receptor 1): listed by NicheNet v1; predicted
GRM5 (Metabotropic glutamate receptor 5): listed by NicheNet v1; predicted
GRPR (Gastrin-releasing peptide receptor): listed by NicheNet v1; predicted
HCRTR1 (Orexin/Hypocretin receptor type 1): listed by NicheNet v1; predicted
HCRTR2 (Orexin receptor type 2): listed by NicheNet v1; predicted
HRH1 (Histamine H1 receptor): listed by NicheNet v1; predicted
HTR2A (5-hydroxytryptamine receptor 2A): listed by NicheNet v1; predicted
HTR2B (5-hydroxytryptamine receptor 2B): listed by NicheNet v1; predicted
HTR2C (5-hydroxytryptamine receptor 2C): listed by NicheNet v1; predicted
KISS1R (KiSS-1 receptor): listed by NicheNet v1; predicted
LPAR1 (Lysophosphatidic acid receptor 1): listed by NicheNet v1; predicted
LPAR2 (Lysophosphatidic acid receptor 2): listed by NicheNet v1; predicted
LPAR3 (Lysophosphatidic acid receptor 3): listed by NicheNet v1; predicted
LPAR4 (Lysophosphatidic acid receptor 4): listed by NicheNet v1; predicted
LPAR5 (Lysophosphatidic acid receptor 5): listed by NicheNet v1; predicted
LPAR6 (Lysophosphatidic acid receptor 6): listed by NicheNet v1; predicted
LTB4R (Leukotriene B4 receptor 1): listed by NicheNet v1; predicted
LTB4R2 (Leukotriene B4 receptor 2): listed by NicheNet v1; predicted
MCHR1 (Melanin-concentrating hormone receptor 1): listed by NicheNet v1; predicted
NMBR (Neuromedin-B receptor): listed by NicheNet v1; predicted
NMUR1 (Neuromedin-U receptor 1): listed by NicheNet v1; predicted
NMUR2 (Neuromedin-U receptor 2): listed by NicheNet v1; predicted
NPFFR1 (Neuropeptide FF receptor 1): listed by NicheNet v1; predicted
NPFFR2 (Neuropeptide FF receptor 2): listed by NicheNet v1; predicted
NPSR1 (Neuropeptide S receptor): listed by NicheNet v1; predicted
NTSR1 (Neurotensin receptor type 1): listed by NicheNet v1; predicted
NTSR2 (Neurotensin receptor type 2): listed by NicheNet v1; predicted
OPN4 (Melanopsin): listed by NicheNet v1; predicted
OXTR (Oxytocin receptor): listed by NicheNet v1; predicted
P2RY1 (P2Y purinoceptor 1): listed by NicheNet v1; predicted
P2RY10 (Putative P2Y purinoceptor 10): listed by NicheNet v1; predicted
P2RY2 (P2Y purinoceptor 2): listed by NicheNet v1; predicted
P2RY6 (P2Y purinoceptor 6): listed by NicheNet v1; predicted
PROKR1 (Prokineticin receptor 1): listed by NicheNet v1; predicted
PROKR2 (Prokineticin receptor 2): listed by NicheNet v1; predicted
PTAFR (Platelet-activating factor receptor): listed by NicheNet v1; predicted
PTGER1 (Prostaglandin E2 receptor EP1 subtype): listed by NicheNet v1; predicted
PTGFR (Prostaglandin F2-alpha receptor): listed by NicheNet v1; predicted
QRFPR (Pyroglutamylated RF-amide peptide receptor): listed by NicheNet v1; predicted
TACR1 (Substance-P receptor): listed by NicheNet v1; predicted
TACR2 (Substance-K receptor): listed by NicheNet v1; predicted
TACR3 (Neuromedin-K receptor): listed by NicheNet v1; predicted
TBXA2R (Thromboxane A2 receptor): listed by NicheNet v1; predicted
TRHR (Thyrotropin-releasing hormone receptor): listed by NicheNet v1; predicted
UTS2R (Urotensin-2 receptor): listed by NicheNet v1; predicted
XCR1 (Chemokine XC receptor 1): listed by NicheNet v1; predicted